Organism: Homo sapiens
Source: CollecTRI
Content: signed transcription factor to target gene interactions collected from curated and text-mined resources

Repressed targets (1):
- MUC1 (mucin 1, cell surface associated): TRRUST; PMID 17717071

Targets with no sign in the literature, counted as activated by default (1):
- VDR (vitamin D receptor): TRRUST; PMID 22564762

Transcription factor: PIAS4 (protein inhibitor of activated STAT 4)
